Hyperglycemia-induced pathways leading to epigenetic alteration
Epigenetic Modifications and Potential New Treatment Targets in Diabetic Retinopathy. Lorena Perrone, et al. J Ophthalmol. 2014;2014:789120. PMC4137538, F3

Hyperglycemia-induced pathways leading to epigenetic alteration. Schematic representation of hyperglycemia-induced epigenetic modifications. Hyperglycemia first enhances oxidative damage, which activates several pathways such as the hexosamine pathway, PKC, AGE/RAGE pathway. All these pathways contribute to the modifications of the histone code and activate the NF-κB transcription factor. Moreover, they are inducing alterations in DNA methylation. These modifications lead to epigenetic alteration, which contribute to maintaining the metabolic memory, leading to neurovascular dysfunction in DR.

Text mining of the figure suggests these Homo sapiens genes: PRKCA, PRKCE, PRKCQ, PRKD3, NFKB1, TXNIP, PRKCI, PRKCZ, PRKCD, PRKCB, PRKCH, PRKCG
